pathway: Lipopolysaccharide biosynthesis

ModelSEED model template for microbial. Each reaction is followed by the functional roles that bring it into a model.

H2O + Phosphoenolpyruvate + D-Arabinose5-phosphate => Phosphate + 3-Deoxy-D-manno-octulosonate8-phosphate (rxn02331; conditional)
  requires: 2-Keto-3-deoxy-D-manno-octulosonate-8-phosphate synthase (EC 2.5.1.55)
H2O + 3-Deoxy-D-manno-octulosonate8-phosphate => Phosphate + KDO (rxn02404; conditional)
  requires: 3-deoxy-D-manno-octulosonate 8-phosphate phosphatase (EC 3.1.3.45)
CTP + KDO => PPi + CMP-KDO (rxn02405; conditional)
  requires: 3-deoxy-manno-octulosonate cytidylyltransferase (EC 2.7.7.38)
CMP-KDO + Lipid IV(A) <=> CMP + H+ + KDO-lipid IV(A) (rxn03182; conditional)
  requires: Lipid IVA 3-deoxy-D-manno-octulosonic acid transferase (EC 2.4.99.12) [often with (EC 2.4.99.13) also]
CMP-KDO + KDO-lipid IV(A) <=> CMP + H+ + kdo2-lipid iva (rxn03439; conditional)
  requires: Lipid IVA 3-deoxy-D-manno-octulosonic acid transferase (EC 2.4.99.12) [often with (EC 2.4.99.13) also]
H2O + UDP-2,3-bis(3-hydroxytetradecanoyl)glucosamine => 2 H+ + UMP + Lipid X (rxn03130; conditional)
  requires: UDP-2,3-diacylglucosamine diphosphatase (EC 3.6.1.54)
UDP-2,3-bis(3-hydroxytetradecanoyl)glucosamine + Lipid X <=> UDP + H+ + Lipid A disaccharide (rxn03159; conditional)
  requires: Lipid-A-disaccharide synthase (EC 2.4.1.182)
ATP + Lipid A disaccharide <=> ADP + H+ + Lipid IV(A) (rxn03181; conditional)
  requires: Tetraacyldisaccharide 4'-kinase (EC 2.7.1.130)
Sedoheptulose7-phosphate <=> D-Glycero-D-manno-heptose7-phosphate (rxn03917; conditional)
Sedoheptulose7-phosphate <=> D-Glycero-D-manno-heptose7-phosphate (rxn03917; gapfilling)
Sedoheptulose7-phosphate <=> D-Glycero-D-manno-heptose7-phosphate (rxn03917; gapfilling)
ATP + D-Glycero-D-manno-heptose7-phosphate <=> ADP + H+ + D-Glycero-D-manno-heptose1-7-bisphosphate (rxn03918; conditional)
H2O + D-Glycero-D-manno-heptose1-7-bisphosphate => Phosphate + D-Glycero-D-manno-heptose1-phosphate (rxn03919; conditional)
  requires: D-glycero-D-manno-heptose 1,7-bisphosphate phosphatase (EC 3.1.1.-)
ATP + H+ + D-Glycero-D-manno-heptose1-phosphate <=> PPi + ADP-D-glycero-D-manno-heptose (rxn03916; conditional)
ADP-D-glycero-D-manno-heptose <=> ADP-L-glycero-D-manno-heptose (rxn03511; conditional)
  requires: ADP-L-glycero-D-manno-heptose-6-epimerase (EC 5.1.3.20)
UDP-3-O-(beta-hydroxymyristoyl)-D-glucosamine + HMA => UDP-2,3-bis(3-hydroxytetradecanoyl)glucosamine + ACP (rxn06723; conditional)
  requires: UDP-3-O-[3-hydroxymyristoyl] glucosamine N-acyltransferase (EC 2.3.1.191)
UDP-N-acetylglucosamine + H+ + HMA => UDP-3-O-(beta-hydroxymyristoyl)-N-acetylglucosamine + ACP (rxn06729; conditional)
  requires: Acyl-[acyl-carrier-protein]--UDP-N-acetylglucosamine O-acyltransferase (EC 2.3.1.129)
H2O + UDP-3-O-(beta-hydroxymyristoyl)-N-acetylglucosamine <=> Acetate + UDP-3-O-(beta-hydroxymyristoyl)-D-glucosamine (rxn03146; conditional)
  requires: UDP-3-O-[3-hydroxymyristoyl] N-acetylglucosamine deacetylase (EC 3.5.1.108)
Lauroyl-KDO2-lipid IV(A) + Myristoyl-ACP => kdo2-lipid a + ACP (rxn06848; conditional)
  requires: Lipid A biosynthesis (KDO) 2-(lauroyl)-lipid IVA acyltransferase (EC 2.3.1.-)
kdo2-lipid iva + Dodecanoyl-ACP => Lauroyl-KDO2-lipid IV(A) + ACP (rxn06865; conditional)
  requires: Lipid A biosynthesis lauroyl acyltransferase (EC 2.3.1.-)
Sedoheptulose7-phosphate <=> D-glycero-alpha-D-manno-Heptose 7-phosphate (rxn16611; conditional)
ATP + D-glycero-alpha-D-manno-Heptose 7-phosphate => ADP + H+ + D-glycero-alpha-D-manno-Heptose 1,7-bisphosphate (rxn16612; conditional)
H2O + D-glycero-alpha-D-manno-Heptose 1,7-bisphosphate <=> Phosphate + D-glycero-alpha-D-manno-Heptose 1-phosphate (rxn16613; conditional)
GTP + H+ + D-glycero-alpha-D-manno-Heptose 1-phosphate <=> PPi + GDP-D-glycero-alpha-D-manno-heptose (rxn16614; conditional)
ATP + KDO-lipid IV(A) => ADP + H+ + 4-O-Phospho-alpha-Kdo-(2->6)-lipid IVA (rxn16609; conditional)